Pentose and glucuronate interconversion in Bacteroides fragilis (strain YCH46)

Class: Carbohydrate metabolism

Member: Uronate isomerase, gene uxaC (BF2293), UniProt Q64TY9, EC 5.3.1.12
  D-glucuronate = D-fructuronate [RHEA:13049]
  aldehydo-D-galacturonate = keto-D-tagaturonate [RHEA:27702]
  Evidence for the pathway: by sequence model
Member: Mannonate dehydratase, gene uxuA (BF0177), UniProt Q650A0, EC 4.2.1.8
  D-mannonate = 2-dehydro-3-deoxy-D-gluconate + H2O [RHEA:20097]
  Cofactors: Fe(2+), Mn(2+)
  Function: Catalyzes the dehydration of D-mannonate.
  Evidence for the pathway: by sequence model
